Left side:
- 15-oxo-(5Z,8Z,11Z,13E)-eicosatetraenoate [15-oxo-ETE(1−)]: CHEBI:57410; formula C20H29O3, charge -1; SMILES CCCCCC(=O)/C=C/C=C\C/C=C\C/C=C\CCCC(=O)[O-]
- ATP [ATP(4−)]: CHEBI:30616; formula C10H12N5O13P3, charge -4; SMILES Nc1ncnc2c1ncn2[C@@H]1O[C@H](COP(=O)([O-])OP(=O)([O-])OP(=O)([O-])[O-])[C@@H](O)[C@H]1O
- CoA [coenzyme A(4−)]: CHEBI:57287; formula C21H32N7O16P3S, charge -4; SMILES CC(C)(COP(=O)([O-])OP(=O)([O-])OC[C@H]1O[C@@H](n2cnc3c(N)ncnc32)[C@H](O)[C@@H]1OP(=O)([O-])[O-])[C@@H](O)C(=O)NCCC(=O)NCCS
Right side:
- 15-oxo-(5Z,8Z,11Z,13E)-eicosatetraenoyl-CoA [15-oxo-ETE-CoA(4−)]: CHEBI:136578; formula C41H60N7O18P3S, charge -4; SMILES CCCCCC(=O)/C=C/C=C\C/C=C\C/C=C\CCCC(=O)SCCNC(=O)CCNC(=O)[C@H](O)C(C)(C)COP(=O)([O-])OP(=O)([O-])OC[C@H]1O[C@@H](n2cnc3c(N)ncnc32)[C@H](O)[C@@H]1OP(=O)([O-])[O-]
- AMP [adenosine 5'-monophosphate(2−)]: CHEBI:456215; formula C10H12N5O7P, charge -2; SMILES Nc1ncnc2c1ncn2[C@@H]1O[C@H](COP(=O)([O-])[O-])[C@@H](O)[C@H]1O
- diphosphate [diphosphate(3−)]: CHEBI:33019; formula HO7P2, charge -3; SMILES O=P([O-])([O-])OP(=O)([O-])O
Reaction SMILES (left to right): CCCCCC(=O)/C=C/C=C\C/C=C\C/C=C\CCCC(=O)[O-].NC1=NC=NC2=C1N=CN2[C@@H]1O[C@H](COP(=O)([O-])OP(=O)([O-])OP(=O)([O-])[O-])[C@@H](O)[C@H]1O.CC(C)(COP(=O)([O-])OP(=O)([O-])OC[C@H]1O[C@@H](N2C=NC3=C2N=CN=C3N)[C@H](O)[C@@H]1OP(=O)([O-])[O-])[C@@H](O)C(=O)NCCC(=O)NCCS>>CCCCCC(=O)/C=C/C=C\C/C=C\C/C=C\CCCC(=O)SCCNC(=O)CCNC(=O)[C@H](O)C(C)(C)COP(=O)([O-])OP(=O)([O-])OC[C@H]1O[C@@H](N2C=NC3=C2N=CN=C3N)[C@H](O)[C@@H]1OP(=O)([O-])[O-].NC1=NC=NC2=C1N=CN2[C@@H]1O[C@H](COP(=O)([O-])[O-])[C@@H](O)[C@H]1O.O=P([O-])([O-])OP(=O)([O-])O
Status: approved, chemically balanced.

Literature: PMID:28238887

These participants make up RHEA:52364: 15-oxo-(5Z,8Z,11Z,13E)-eicosatetraenoate + ATP + CoA = 15-oxo-(5Z,8Z,11Z,13E)-eicosatetraenoyl-CoA + AMP + diphosphate
